AT1G58643, Inositol-pentakisphosphate 2-kinase family protein (Arabidopsis thaliana)

Lipid-related gene in the LIPID MAPS Proteome Database (LMP010509). Gene ID 842221. UniProt Q93WB3.

GO function: ATP binding (IEA); inositol pentakisphosphate 2-kinase activity (IEA)
Domains: Inositol-pentakisphosphate 2-kinase